Reaction: inosine (MNXM1103335) + NH4(+) (MNXM729302) = adenosine (MNXM1105760)
Not balanced or not checked.
Compounds:
- inosine (MNXM1103335; chebi:17596), C10H12N4O5, charge 0, SMILES OC[C@H]1O[C@@H](N2C=NC3=C2N=CN=C3O)[C@H](O)[C@@H]1O
- NH4(+) (MNXM729302; chebi:28938), H4N, charge 1, SMILES [H][N+]([H])([H])[H]
- adenosine (MNXM1105760; chebi:16335), C10H13N5O4, charge 0, SMILES NC1=NC=NC2=C1N=CN2[C@@H]1O[C@H](CO)[C@@H](O)[C@H]1O

The same reaction in each source database:
- ModelSEED: Adenosine = NH3 + Inosine

Names: ADENODEAMIN-RXN; reac_151

Source identifiers: ModelSEED rxn30598
MetaNetX MNXR179294
